Organism: Homo sapiens
Category: Drug Action

Summary:
Verapamil is a cardioselective non-dihydropyridine calcium channel blocker that is typically administered orally or intravenously in a clinical setting to reduce angina (chest pain), lower hypertension (high blood pressure), and treat certain types of arrhythmias (also known as dysrhythmias: abnormal heartbeats). As a Class IV antiarrhythmic agent, it elongates the phase 3 (plateau) period of a cardiac action potential. Humans have at least five different types of calcium channels: L-, N-, P/Q-, R-, and T-type; verapamil targets the Cav1.2 portion of the alpha-1 subunit of L-type voltage-dependent calcium channels. As a phenylalkylamine, verapamil is thought to enter the pore subunit of the channel from the cytoplasmic side to block the channel intracellularly. Verapamil binds to these channels in a voltage- and frequency-dependent manner. These channels are highly expressed in vascular smooth muscle and myocardial tissue. Blocking L-type calcium channels decreases conduction and increases the refractory period, slowing conduction through the AV node to alter electrical activity mediating the heart rate such that there is an increase in the PR interval duration. Verapamil’s effects on pacemaker cells enable its use as a rate-controlling agent in atrial fibrillation. Verapamil decreases cardiac myocyte contractility by inhibiting the influx of calcium ions. Calcium ions entering the cell through L-type calcium channels bind to calmodulin. Calcium-bound calmodulin then binds to and activates myosin light chain kinase (MLCK). Activated MLCK catalyzes the phosphorylation of the regulatory light chain subunit of myosin, a key step in muscle contraction. Signal amplification is achieved by calcium-induced calcium release from the sarcoplasmic reticulum through ryanodine receptors. Inhibition of the initial influx of calcium decreases the contractile activity of cardiac myocytes and results in an overall decreased force of contraction by the heart. Thus, there is a reduction in inotropy, chronotropy, and heart rate, making verapamil effective for supraventricular dysrhythmia (e.g. atrial fibrillation). Verapamil affects smooth muscle contraction and subsequent vasoconstriction in peripheral arterioles and coronary arteries by the same mechanism. Decreased cardiac contractility and vasodilation lower blood pressure as inhibition of calcium influx prevents the contraction of vascular smooth muscle, causing relaxation/dilation of blood vessels throughout the peripheral circulation, which lowers systemic vascular resistance (i.e. afterload) and thus blood pressure. This reduction in vascular resistance also reduces the force against which the heart must push, decreasing myocardial energy consumption and oxygen requirements and thus alleviating angina. The pain of angina is caused by a deficit in oxygen supply to the heart. Calcium channel blockers like verapamil dilate blood vessels, which increases the supply of blood and oxygen to the heart, reducing angina. Due to potential interactions of verapamil with other calcium channels, potassium channels, and adrenergic receptors, it is used off-label for cluster headaches.

Proteins:
Tropomyosin alpha-1 chain (TPM1, P09493); Tropomyosin beta chain (TPM2, P07951); Beta-1 adrenergic receptor (ADRB1, P08588); cAMP-dependent protein kinase type I-alpha regulatory subunit (PRKAR1A, P10644); Voltage-dependent L-type calcium channel subunit alpha-1C (CACNA1C, Q13936); Voltage-dependent calcium channel subunit alpha-2/delta-2 (CACNA2D2, Q9NY47); Voltage-dependent L-type calcium channel subunit beta-1 (CACNB1, Q02641); Ryanodine receptor 2 (RYR2, Q92736); Muscarinic acetylcholine receptor M2 (CHRM2, P08172); Cardiac phospholamban (PLN, P26678); Sarcoplasmic/endoplasmic reticulum calcium ATPase 2 (ATP2A2, P16615); Inward rectifier potassium channel 4 (KCNJ4, P48050); Potassium voltage-gated channel subfamily D member 3 (KCND3, Q9UK17); Kv channel-interacting protein 2 (KCNIP2, Q9NS61); Potassium voltage-gated channel subfamily A member 5 (KCNA5, P22460); Disks large homolog 1 (DLG1, Q12959); Potassium voltage-gated channel subfamily KQT member 1 (KCNQ1, P51787); Potassium voltage-gated channel subfamily E member 1 (KCNE1, P15382); Potassium voltage-gated channel subfamily E member 2 (KCNE2, Q9Y6J6); ATP-binding cassette sub-family C member 8 (ABCC8, Q09428); ATP-sensitive inward rectifier potassium channel 8 (KCNJ8, Q15842); ATP-sensitive inward rectifier potassium channel 11 (KCNJ11, Q14654); ATP-binding cassette sub-family C member 9 (ABCC9, O60706); Potassium channel subfamily K member 1 (KCNK1, O00180); Sodium/calcium exchanger 1 (SLC8A1, P32418); Potassium/sodium hyperpolarization-activated cyclic nucleotide-gated channel 4 (HCN4, Q9Y3Q4); Sodium channel protein type 5 subunit alpha (SCN5A, Q14524); Beta-2-syntrophin (SNTB2, Q13425); Beta-1-syntrophin (SNTB1, Q13884); Alpha-1-syntrophin (SNTA1, Q13424); Voltage-dependent T-type calcium channel subunit alpha-1H (CACNA1H, O95180); Voltage-dependent T-type calcium channel subunit alpha-1G (CACNA1G, O43497); cAMP-dependent protein kinase catalytic subunit alpha (PRKACA, P17612); Inward rectifier potassium channel 2 (KCNJ2, P63252); G protein-activated inward rectifier potassium channel 1 (KCNJ3, P48549); G protein-activated inward rectifier potassium channel 4 (KCNJ5, P48544); Potassium voltage-gated channel subfamily H member 2 (KCNH2, Q12809); Putative Dol-P-Glc:Glc(2)Man(9)GlcNAc(2)-PP-Dol alpha-1,2-glucosyltransferase (ALG10B, Q5I7T1)

Compounds and other labels in the diagram:
Adenosine diphosphate; Adenosine triphosphate; Calcium; Organic Cation; Phosphate; Potassium; Sodium; Troponin; Verapamil; Water

References:
PMID 19125880, PMID 25966690, PMID 18974361, PMID 8725386, PMID 15286207, PMID 10385261, PMID 29126136, PMID 26823559, PMID 4619835, PMID 27531061, PMID 30816676, PMID 26507673, PMID 26046259, PMID 26503982

Pathway: Verapamil Drug Action Action Pathway (new) - finished (PW123999)